Cebpa: innate immunity interactions
Curated in InnateDB. Organism: Mus musculus.

- Adipoq interacts with Cebpa (physical association; Adipoq dna). chromatin immunoprecipitation assay, fibroblast, embryonic fibroblast cell line, PMID 16461934
- CSF3R interacts with Cebpa (physical association; Cebpa dna). electrophoretic mobility supershift assay, fibroblast, kidney, PMID 10233885
- CTNNB1 interacts with Cebpa (physical association; Cebpa dna). anti tag coimmunoprecipitation, epithelial cell, embryonic kidney cell line, PMID 12861022
- Cebpa interacts with Bcl2 (physical association; Cebpa dna, Bcl2 dna). chromatin immunoprecipitation assay, mononuclear cell, bone marrow, PMID 21813505; chromatin immunoprecipitation assay, common myeloid progenitor, bone marrow, PMID 18987666
- Cebpa interacts with Ccnd3 (physical association; Cebpa dna, Ccnd3 dna). chromatin immunoprecipitation assay, common myeloid progenitor, hematopoietic cell line, PMID 12949251
- Cebpa interacts with Ccr2 (physical association; Ccr2 dna). chromatin immunoprecipitation assay, T cell, T-lymphocyte cell line, PMID 18363963
- Cebpa interacts with Cebpb (physical association). chromatin immunoprecipitation assay, fibroblast, embryonic fibroblast cell line, PMID 15509789; chromatin immunoprecipitation assay, fibroblast, embryonic fibroblast cell line, PMID 20179325; chromatin immunoprecipitation assay, fibroblast, embryonic fibroblast cell line, PMID 16461934
- Cebpa interacts with Cebpb (physical association; Cebpa dna). chromatin immunoprecipitation assay, fibroblast, embryonic fibroblast cell line, PMID 15509789; chromatin immunoprecipitation assay, fibroblast, embryonic fibroblast cell line, PMID 20179325; chromatin immunoprecipitation assay, fibroblast, embryonic fibroblast cell line, PMID 16461934
- Cebpa interacts with Cebpd (physical association). chromatin immunoprecipitation assay, fibroblast, embryonic fibroblast cell line, PMID 16461934
- Cebpa interacts with Csf3r (physical association; Csf3r dna). chromatin immunoprecipitation assay, T cell, T-lymphocyte cell line, PMID 18363963
- Cebpa interacts with Lrg1 (physical association; Lrg1 dna). chromatin immunoprecipitation assay, common myeloid progenitor, hematopoietic cell line, PMID 18272588
- Cebpa interacts with Ltf (physical association; Ltf dna). chromatin immunoprecipitation assay, promyelocyte, bone marrow, PMID 12522000
- Cebpa interacts with Mpo (physical association; Mpo dna). unspecified method, PMID 8112462; chromatin immunoprecipitation assay, T cell, T-lymphocyte cell line, PMID 18363963
- Cebpa interacts with Pparg (physical association; Pparg dna). unspecified method, PMID 9367890; chromatin immunoprecipitation assay, fibroblast, embryonic fibroblast cell line, PMID 16461934
- Cebpa interacts with Sfpi1 (physical association; Cebpa dna, Sfpi1 dna). unspecified method, PMID 12949251; chromatin immunoprecipitation assay, common myeloid progenitor, hematopoietic cell line, PMID 12949251; chromatin immunoprecipitation assay, common myeloid progenitor, hematopoietic cell line, PMID 18026136
- Cebpa interacts with Srebf1 (physical association; Cebpa dna, Srebf1 dna). chromatin immunoprecipitation assay, fibroblast, embryonic fibroblast cell line, PMID 19811452
- Cebpa interacts with Tal1 (physical association; Cebpa dna). chromatin immunoprecipitation assay, hematopoietic progenitor cell, hematopoietic cell line, PMID 19346495
- Cebpa physically associates with Cebpa (physical association). unspecified method, PMID 8493090; chromatin immunoprecipitation assay, fibroblast, embryonic fibroblast cell line, PMID 16461934
- Cebpa physically interacts with Stat3 (physical interaction; Cebpa dna). chromatin immunoprecipitation assays, fibroblast, embryonic fibroblast cell line, PMID 18065416
- Ebf1 interacts with Cebpa (physical association; Ebf1 dna). chromatin immunoprecipitation assay, fibroblast, embryonic fibroblast cell line, PMID 17060461
- Elane interacts with Cebpa (physical association; Cebpa dna, Elane dna). chromatin immunoprecipitation assay, common myeloid progenitor, hematopoietic cell line, PMID 18026136
- Klf3 interacts with Cebpa (physical association; Cebpa dna). chromatin immunoprecipitation assay, fibroblast, embryonic fibroblast cell line, PMID 18391014
- Lep interacts with Cebpa (physical association; Lep dna). unspecified method, PMID 8570651; chromatin immunoprecipitation assay, fibroblast, embryonic fibroblast cell line, PMID 16461934
- Myc interacts with Cebpa (physical association; Myc dna). chromatin immunoprecipitation assay, bone marrow, PMID 20581311
- Nqo2 interacts with Cebpa (physical association). anti bait coimmunoprecipitation, bone marrow, PMID 24142791
- Retn interacts with Cebpa (physical association; Retn dna). chromatin immunoprecipitation assay, fibroblast, embryonic fibroblast cell line, PMID 16461934
- Steap4 interacts with Cebpa (transcriptional regulation; Cebpa dna, Steap4 dna). chromatin immunoprecipitation assay, liver, PMID 20304921
- TNFRSF1A interacts with Cebpa (physical association; Cebpa dna, TNFRSF1A dna). chromatin immunoprecipitation assay, epithelial cell, cervical cancer cell line, PMID 20861254